CHO2 (SGD:S000003389)
Organism: Saccharomyces cerevisiae S288C
Type: Gene Ontology causal activity model

Annotated activities:
- CHO2 acts in phosphatidylcholine biosynthetic process [PMID 2445736]
- CHO2 has phosphatidylethanolamine N-methyltransferase activity [PMID 2445736]
Other statements:
- CHO2 (located in cell periphery) [PMID 26928762]
- CHO2 (located in endoplasmic reticulum) [PMID 26928762]